Reaction catalysed:
- trans,octa-cis-decaprenylphospho-beta-D-arabinofuranose + NAD(+) = trans,octa-cis-decaprenylphospho-beta-D-erythro-pentofuranosid-2-ulose + NADH + H(+)
Rhea reactions: trans,octa-cis-decaprenylphospho-beta-D-arabinofuranose + NAD(+) = trans,octa-cis-decaprenylphospho-beta-D-erythro-pentofuranosid-2-ulose + NADH + H(+) (RHEA:33895)
Pathways recorded on its proteins:
- Cell wall biogenesis; cell wall polysaccharide biosynthesis (4)

Swiss-Prot proteins (4 in 4 organisms):
- Mycobacterium bovis (strain ATCC BAA-935 / AF2122/97): dprE2 (P66784)
- Mycobacterium tuberculosis (strain ATCC 25618 / H37Rv): dprE2 (P9WGS9)
- Mycobacterium tuberculosis (strain CDC 1551 / Oshkosh): dprE2 (P9WGS8)
- Mycolicibacterium smegmatis (strain ATCC 700084 / mc(2)155) (Mycobacterium smegmatis): dprE2 (A0R610)

This is EC 1.1.1.333, decaprenylphospho-beta-D-erythro-pentofuranosid-2-ulose 2-reductase.
Other names: decaprenylphospho-beta-D-ribofuranose 2'-epimerase
Class: Oxidoreductases (EC 1.-.-.-) > Acting on the CH-OH group of donors (EC 1.1.-.-) > With NAD(+) or NADP(+) as acceptor (EC 1.1.1.-)
Comments:
- The reaction is catalyzed in the reverse direction.
- The enzyme, isolated from the bacterium Mycobacterium smegmatis, is involved, along with EC 1.1.98.3, in the epimerization of trans,octacis-decaprenylphospho-beta-D-ribofuranose to trans,octacis-decaprenylphospho-beta-D-arabinoofuranose, the arabinosyl donor for the biosynthesis of mycobacterial cell wall arabinan polymers.
